MNXR113686: dihydrourocanate:acceptor oxidoreductase

Reaction: dihydrourocanate (MNXM1100312) + Acceptor (MNXM8975) = Reduced acceptor (MNXM1102419) + trans-urocanate (MNXM1108290)
Not balanced or not checked.
Compounds:
- dihydrourocanate (MNXM1100312; chebi:72991), C6H7N2O2, charge -1, SMILES O=C([O-])CCC1=CNC=N1
- Acceptor (MNXM8975; keggC:C00028)
- Reduced acceptor (MNXM1102419; keggC:C00030)
- trans-urocanate (MNXM1108290; chebi:17771), C6H5N2O2, charge -1, SMILES O=C([O-])/C=C/C1=CNC=N1
EC numbers: 1.3.99.33 (urocanate reductase)

The same reaction in each source database:
- KEGG R10330 (dihydrourocanate:acceptor oxidoreductase): Dihydrourocanate + Acceptor <=> Urocanate + Reduced acceptor
